Ortholog: LPS-assembly lipoprotein
KEGG ortholog K03643
Symbol: lptE, rlpB

Functional classification:
KEGG Orthology (KO) > Brite Hierarchies > Protein families: signaling and cellular processes > Transporters
Transporters > Other transporters > Pores ion channels

Genes in model organisms:
Escherichia coli K-12 MG1655: lptE
Pseudomonas aeruginosa PAO1: PA3988

Cross-references:
COG: COG2980
TC: 1.B.42.1

References:
Chng SS et al. Characterization of the two-protein complex in Escherichia coli responsible for lipopolysaccharide assembly at the outer membrane. Proc Natl Acad Sci U S A 107:5363-8 (2010) PMID:20203010
Sperandeo P et al. The lipopolysaccharide transport system of Gram-negative bacteria. Biochim Biophys Acta 1791:594-602 (2009) PMID:19416651
